Raf activation signaling (through Grb2 and Sos) ( CD4 T cell receptor signaling (ERK cascade) )

Organism: Homo sapiens
Source: INOH (Pathway Commons 12) IEV_0000602

References, PMID: 15541651, 12461567, 15220003

Steps in order:

(1) Binding
Reaction: Sos + Grb2 → Grb2:Sos {form 1}
Takes place in: extrinsic component of cytoplasmic side of plasma membrane
Where:
  Sos: family of Homo sapiens SOS1, SOS2; Caenorhabditis elegans sos-1; Drosophila melanogaster Sos
  Grb2: family of Homo sapiens GRB2; Caenorhabditis elegans sem-5; Drosophila melanogaster drk; Mus musculus Grb2; Xenopus laevis grb2.L
  Grb2:Sos {form 1} = complex of Grb2, Sos
References, PMID: 15541651, 12461567, 15220003
Followed by: step 2

(2) Gdp-gtp exchange
Reaction: Ras-GDP → Ras-GTP
Takes place in: plasma membrane
Regulated by: Sos [extrinsic component of cytoplasmic side of plasma membrane]
Where:
  Ras-GDP = complex of GDP, Ras
  Ras: family of Homo sapiens KRAS, HRAS, NRAS; Caenorhabditis elegans let-60; Drosophila melanogaster Ras85D
  Ras-GTP = complex of Ras, GTP
References, PMID: 15541651, 12461567, 15220003
Followed by: step 3

(3) Activation
Reaction: Raf → Raf_act
Takes place in: extrinsic component of cytoplasmic side of plasma membrane
Regulated by: Ras-GTP [plasma membrane]
Where:
  Raf: family of Homo sapiens RAF1, BRAF, ARAF; Caenorhabditis elegans lin-45; Drosophila melanogaster Raf
  Raf_act: family of Homo sapiens RAF1, BRAF, ARAF; Caenorhabditis elegans lin-45; Drosophila melanogaster Raf
References, PMID: 15541651, 15221855, 12461567, 15220003

Genes (9): ARAF, BRAF, GRB2, HRAS, KRAS, NRAS, RAF1, SOS1, SOS2
Caenorhabditis elegans genes: let-60, lin-45, sem-5, sos-1
Drosophila melanogaster genes: Raf, Ras85D, Sos, drk
Mus musculus genes: Grb2
Xenopus laevis genes: grb2.L